L-cysteine:2-oxoglutarate aminotransferase
KEGG reaction R00896

[Equation]
L-Cysteine + 2-Oxoglutarate <=> Mercaptopyruvate + Glutamate

[Compounds]
2-Oxoglutarate (C00026, C5H6O5)
L-Cysteine (C00097, C3H7NO2S)
Glutamate (C00302, C5H9NO4)
Mercaptopyruvate (C00957, C3H4O3S)

[Substrate-product pairs]
2-Oxoglutarate / Glutamate (RC00006)
L-Cysteine / Mercaptopyruvate (RC00006)

[Pathways]
Cysteine and methionine metabolism (map00270)
Metabolic pathways (map01100)

[Enzymes]
aspartate transaminase (EC 2.6.1.1)

[Orthologs]
aspartate aminotransferase, chloroplastic (ASP5, K00811): Arabidopsis ASP5
aspartate aminotransferase (aspB, K00812)
aspartate aminotransferase (aspC, K00813): E. coli aspC
aspartate aminotransferase (yhdR, K11358)
aspartate aminotransferase, cytoplasmic (GOT1, AAT2, K14454): human GOT1L1, GOT1; budding yeast AAT2; Arabidopsis ASP4, ASP3, ASP2
aspartate aminotransferase, mitochondrial (GOT2, K14455): human GOT2; budding yeast AAT1; Arabidopsis ASP1
